TOLLIP: innate immunity interactions
Curated in InnateDB. Organism: Homo sapiens.

Complex of 19 interactors (physical association). anti tag coimmunoprecipitation, epithelial cell, embryonic kidney cell line, PMID 21903422
Complex of 3 interactors (physical association). anti tag coimmunoprecipitation, epithelial cell, embryonic kidney cell line, PMID 21903422
Complex of 3 interactors (physical association). coimmunoprecipitation, monocyte, peripheral blood, PMID 16107720
Complex of 37 interactors (physical association). anti tag coimmunoprecipitation, epithelial cell, embryonic kidney cell line, PMID 21903422
Complex of 8 interactors (physical association). anti tag coimmunoprecipitation, epithelial cell, embryonic kidney cell line, PMID 21903422
IRAK1 interacts with TOLLIP (physical association). anti tag coimmunoprecipitation, epithelial cell, embryonic kidney cell line, PMID 19716405; affinity chromatography technology, PMID 17113392; affinity chromatography technology, PMID 10854325; affinity chromatography technology, PMID 21903422; affinity chromatography technology, PMID 11397809; affinity chromatography technology, PMID 16024789; affinity chromatography technology, PMID 19716405; affinity chromatography technology, PMID 16107720; affinity chromatography technology, PMID 15388348; affinity chromatography technology, PMID 17276401; affinity chromatography technology, PMID 23244239
Phosphorylation of TOLLIP by IRAK1 (phosphorylation; IRAK1 as enzyme, TOLLIP as enzyme target). in-gel kinase assay, PMID 11751856
RCAN1 interacts with TOLLIP (physical association). anti tag coimmunoprecipitation, epithelial cell, embryonic kidney cell line, PMID 19716405; coimmunoprecipitation, epithelial cell, kidney cell line, PMID 19716405; affinity chromatography technology, PMID 19716405
TLR2 physically interacts with TOLLIP (physical interaction). anti tag coimmunoprecipitation, kidney cell line, PMID 11751856; gst pull down, PMID 11751856; pull down, PMID 11751856
TOLLIP interacts with ELF1 (transcriptional regulation; TOLLIP dna). electrophoretic mobility supershift assay, monocyte, peripheral blood, PMID 21867680
TOLLIP interacts with TRAF6 (physical association). anti tag coimmunoprecipitation, epithelial cell, embryonic kidney cell line, PMID 19716405; affinity chromatography technology, PMID 19716405
TOLLIP physically interacts with IL1RAP (physical interaction). anti tag coimmunoprecipitation, kidney cell line, PMID 13679373; two hybrid, PMID 10854325
TOLLIP physically interacts with IRAK1 (physical interaction). anti tag coimmunoprecipitation, fibroblast, osteosarcoma cell line, PMID 16024789; anti tag coimmunoprecipitation, kidney cell line, PMID 17276401; anti tag coimmunoprecipitation, kidney cell line, PMID 15388348
TOLLIP physically interacts with MAPK14 (physical interaction). two hybrid, PMID 15388348; anti tag coimmunoprecipitation, epithelial cell, cervical cancer cell line, PMID 15388348
TOLLIP physically interacts with TLR4 (physical interaction). gst pull down, PMID 11751856; anti tag coimmunoprecipitation, kidney cell line, PMID 11751856; anti tag coimmunoprecipitation, kidney cell line, PMID 11441107; pull down, PMID 11751856
TOLLIP physically interacts with TOLLIP (physical interaction). anti tag coimmunoprecipitation, kidney cell line, PMID 11751856; gst pull down, PMID 11751856; pull down, PMID 11751856
TOLLIP physically interacts with TRIP6 (physical interaction). flag tag coimmunoprecipitation, PMID 15657077
TOLLIP physically interacts with UBC (physical interaction). protein array, PMID 19285159; pull down, PMID 19285159; pull down, PMID 23314748; pull down, PMID 23880770; pull down, PMID 12628920; pull down, PMID 25042851